Equation: 3alpha-hydroxy-5beta-androstan-17-one + NAD(+) = 5beta-androstane-3,17-dione + NADH + H(+)
Participants:
- 3alpha-hydroxy-5beta-androstan-17-one [3α-hydroxy-5β-androstan-17-one]: CHEBI:28195; formula C19H30O2, charge 0; SMILES C[C@]12CC[C@@H](O)C[C@H]1CC[C@@H]1[C@@H]2CC[C@]2(C)C(=O)CC[C@@H]12
- NAD(+) [NAD(1−)]: CHEBI:57540; formula C21H26N7O14P2, charge -1; SMILES NC(=O)c1ccc[n+]([C@@H]2O[C@H](COP(=O)([O-])OP(=O)([O-])OC[C@H]3O[C@@H](n4cnc5c(N)ncnc54)[C@H](O)[C@@H]3O)[C@@H](O)[C@H]2O)c1
- 5beta-androstane-3,17-dione [5β-androstane-3,17-dione]: CHEBI:16985; formula C19H28O2, charge 0; SMILES C[C@]12CCC(=O)C[C@H]1CC[C@@H]1[C@@H]2CC[C@]2(C)C(=O)CC[C@@H]12
- NADH [NADH(2−)]: CHEBI:57945; formula C21H27N7O14P2, charge -2; SMILES NC(=O)C1=CN([C@@H]2O[C@H](COP(=O)([O-])OP(=O)([O-])OC[C@H]3O[C@@H](n4cnc5c(N)ncnc54)[C@H](O)[C@@H]3O)[C@@H](O)[C@H]2O)C=CC1
- H(+) [hydron]: CHEBI:15378; formula H, charge 1; SMILES [H+]
Reaction SMILES (left to right): [H][C@]12CC[C@]3([H])[C@]([H])(CC[C@]4(C)C(=O)CC[C@@]34[H])[C@@]1(C)CC[C@@H](O)C2.NC(=O)C1=CC=C[N+]([C@@H]2O[C@H](COP(=O)([O-])OP(=O)([O-])OC[C@H]3O[C@@H](N4C=NC5=C4N=CN=C5N)[C@H](O)[C@@H]3O)[C@@H](O)[C@H]2O)=C1>>[H][C@]12CC[C@]3([H])[C@]([H])(CC[C@]4(C)C(=O)CC[C@@]34[H])[C@@]1(C)CCC(=O)C2.NC(=O)C1=CN([C@@H]2O[C@H](COP(=O)([O-])OP(=O)([O-])OC[C@H]3O[C@@H](N4C=NC5=C4N=CN=C5N)[C@H](O)[C@@H]3O)[C@@H](O)[C@H]2O)C=CC1.[H+]
Status: approved, chemically balanced.
Specific form of: a secondary alcohol + NAD(+) = a ketone + NADH + H(+) (RHEA:10740)

Literature: PMID:5365796

Enzyme classification: EC 1.1.1.152, 3alpha-hydroxy-5beta-androstane-17-one 3alpha-dehydrogenase
Gene Ontology function: GO:0047009 3-alpha-hydroxy-5-beta-androstane-17-one 3-alpha-dehydrogenase activity
Cross-references: MetaCyc 1.1.1.152-RXN; KEGG R04309
Rhea entry RHEA:10356.
